# Rfwd3 (ring finger and WD repeat domain 3)

Organism: Mus musculus
Source: UbiBrowser, known E3 ligase substrates

E3 family: RING

Substrates (1):
- Trp53 (transformation related protein 53): PMID 22199232
